Caption: Synthesis pathway for the enzymatic preparation of [18F]F-DOPA according to Kaneko et al. [].
Paper: 6-[18F]Fluoro-L-DOPA: A Well-Established Neurotracer with Expanding Application Spectrum and Strongly Improved Radiosyntheses. M. Pretze, et al. Biomed Res Int. 2014;2014:674063. PMC4058520, F7
Pathway figure: Synthesis pathway for the enzymatic preparation of [18F]F-DOPA according to Kaneko et al
